Pathway: L-valine biosynthesis
Organism: Yersinia pseudotuberculosis serotype I (strain IP32953)

Class: Amino-acid biosynthesis

Sub-pathway: L-valine from pyruvate
Step 2 of 4: Ketol-acid reductoisomerase (NADP(+)), gene ilvC (YPTB0145), UniProt Q66G37, EC 1.1.1.86
  (2R)-2,3-dihydroxy-3-methylbutanoate + NADP(+) = (2S)-2-acetolactate + NADPH + H(+) [RHEA:22068]
  (2R,3R)-2,3-dihydroxy-3-methylpentanoate + NADP(+) = (S)-2-ethyl-2-hydroxy-3-oxobutanoate + NADPH + H(+) [RHEA:13493]
  Cofactors: Mg(2+)
  Function: Involved in the biosynthesis of branched-chain amino acids (BCAA). Catalyzes an alkyl-migration followed by a ketol-acid reduction of (S)-2-acetolactate (S2AL) to yield (R)-2,3-dihydroxy-isovalerate. In the isomerase reaction, S2AL is rearranged via a Mg-dependent methyl migration to produce 3-hydroxy-3-methyl-2-ketobutyrate (HMKB). In the reductase reaction, this 2-ketoacid undergoes a metal-dependent reduction by NADPH to yield (R)-2,3-dihydroxy-isovalerate.
  Evidence for the pathway: by sequence model
Step 3 of 4: Dihydroxy-acid dehydratase, gene ilvD (YPTB0137), UniProt Q66G45, EC 4.2.1.9
  (2R)-2,3-dihydroxy-3-methylbutanoate => 3-methyl-2-oxobutanoate + H2O [RHEA:24809]
  (2R,3R)-2,3-dihydroxy-3-methylpentanoate => (S)-3-methyl-2-oxopentanoate + H2O [RHEA:27694]
  Cofactors: [2Fe-2S] cluster, Mg(2+)
  Function: Functions in the biosynthesis of branched-chain amino acids. Catalyzes the dehydration of (2R,3R)-2,3-dihydroxy-3-methylpentanoate (2,3-dihydroxy-3-methylvalerate) into 2-oxo-3-methylpentanoate (2-oxo-3-methylvalerate) and of (2R)-2,3-dihydroxy-3-methylbutanoate (2,3-dihydroxyisovalerate) into 2-oxo-3-methylbutanoate (2-oxoisovalerate), the penultimate precursor to L-isoleucine and L-valine, respectively.
  Evidence for the pathway: by sequence model
